MNXR205964: reaction in the MetaNetX namespace

Reaction: (R)-lipoamide + 2-methyl-1-hydroxypropylthiamine diphosphate = 3 H(+) + thiamine diphosphate + S(8)-(2-methylpropanoyl)dihydrolipoamide
Mass and charge balanced.
Compounds:
- (R)-lipoamide (MNXM1024; chebi:83094), C8H15NOS2, charge 0, SMILES NC(=O)CCCC[C@@H]1CCSS1
- 2-methyl-1-hydroxypropylthiamine diphosphate (MNXM739354; chebi:48522), C16H27N4O8P2S, charge 1, SMILES CC1=NC=C(C[N+]2=C(C(O)C(C)C)SC(CCOP(=O)(O)OP(=O)(O)O)=C2C)C(N)=N1
- H(+) (MNXM1; mnx:PROTON), H, charge 1, SMILES [H+]
- thiamine diphosphate (MNXM256; chebi:58937), C12H16N4O7P2S, charge -2, SMILES CC1=NC(N)=C(C[N+]2=CSC(CCOP(=O)([O-])OP(=O)([O-])[O-])=C2C)C=N1
- S(8)-(2-methylpropanoyl)dihydrolipoamide (MNXM740144; chebi:17577), C12H23NO2S2, charge 0, SMILES CC(C)C(=O)SCCC(S)CCCCC(N)=O

The same reaction in each source database:
- VMH LPAMMPT: lipoamide + 2-Methyl-1-hydroxypropyl-TPP => Thiamine diphosphate + S-(2-Methylpropanoyl)-dihydrolipoamide
